Reactions and enzymes of one metabolic pathway
- adenosylcobinamide kinase (EC 2.7.1.156) [Escherichia coli K-12 cobU]: Adenosyl cobinamide + ATP <=> Adenosyl cobinamide phosphate + ADP
   note: natural substrates
   ids: KEGG R05221; MetaCyc COBINAMIDEKIN-RXN; BRENDA BS359162
- no enzyme assigned: [reduced flavoprotein] + [corrinoid adenosyltranferase]-cob(II)inamide = [oxidized flavoprotein] + H+ + [corrinoid adenosyltranferase]-cob(I)inamide
   note: natural substrates, generic, protein
   ids: MetaCyc RXN-19338
- no enzyme assigned: cob(II)inamide + [corrinoid adenosyltransferase] = [corrinoid adenosyltranferase]-cob(II)inamide
   note: natural substrates, protein
   ids: MetaCyc RXN-19342
- adenosylcobinamide kinase (EC 2.7.1.156) [Escherichia coli K-12 cobU]; adenosylcobinamide-phosphate guanylyltransferase (EC 2.7.7.62) [Escherichia coli K-12 cobU]: Adenosyl cobinamide phosphate + GTP <=> Adenosine-GDP-cobinamide + Diphosphate
   note: natural substrates
   ids: KEGG R05222; MetaCyc COBINPGUANYLYLTRANS-RXN; SABIO-RK 4833; BRENDA BR47996
- no enzyme assigned: ATP + [corrinoid adenosyltranferase]-cob(I)inamide + H+ = adenosylcobinamide + triphosphate + [corrinoid adenosyltransferase]
   note: natural substrates, protein
   ids: MetaCyc RXN-19343
Gene names in square brackets are Swiss-Prot proteins with that EC number.

Pathway: adenosylcobinamide-GDP salvage from cobinamide I (MetaCyc pathway; reactions matched in BKMS-react)